Organism: Mus musculus
Source: PhosphoSitePlus regulatory sites

Modified sites with a known effect (3):
- K14 sumoylation: GIEPLYIkAEPASPD | process: transcription, inhibited | PMID 17676930; 18063693
- S19 phosphorylation: YIKAEPAsPDSPKGS | function: sumoylation | process: transcription, inhibited | note: induces sumoylation at ERR1-K14; increases sumoylation of ERR1 at K14 | PMID 17676930; 18063693
- K402 sumoylation: LAHFYGVkLEGKVPM | domain Hormone_recep | process: transcription, inhibited | PMID 18063693

Protein: Esrra (estrogen related receptor, alpha)
Protein type: DNA-binding; Nuclear receptor; Transcription regulation
UniProt: O08580
